MNXR149761: dTDP-D-galactose:NADP+ 6-oxidoreductase

Reaction: dTDP-galactose + 2 NADP(+) + H2O = 2 H(+) + dTDP-D-galacturonate + 2 NADPH
Mass and charge balanced.
Compounds:
- dTDP-galactose (MNXM1105950; keggC:C02097), C16H26N2O16P2, charge 0, SMILES CC1=CN([C@H]2C[C@H](O)[C@@H](COP(=O)(O)OP(=O)(O)O[C@H]3O[C@H](CO)[C@H](O)[C@H](O)[C@H]3O)O2)C(=O)NC1=O
- NADP(+) (MNXM5; chebi:58349), C21H25N7O17P3, charge -3, SMILES NC(=O)C1=CC=C[N+]([C@@H]2O[C@H](COP(=O)([O-])OP(=O)([O-])OC[C@H]3O[C@@H](N4C=NC5=C4N=CN=C5N)[C@H](OP(=O)([O-])[O-])[C@@H]3O)[C@@H](O)[C@H]2O)=C1
- H2O (WATER; mnx:WATER), H2O, charge 0, SMILES [H]O[H]
- H(+) (MNXM1; mnx:PROTON), H, charge 1, SMILES [H+]
- dTDP-D-galacturonate (MNXM3267; keggC:C03034), C16H24N2O17P2, charge 0, SMILES CC1=CN([C@H]2C[C@H](O)[C@@H](COP(=O)(O)OP(=O)(O)O[C@H]3O[C@H](C(=O)O)[C@H](O)[C@H](O)[C@H]3O)O2)C(=O)NC1=O
- NADPH (MNXM738702; chebi:57783), C21H26N7O17P3, charge -4, SMILES NC(=O)C1=CN([C@@H]2O[C@H](COP(=O)([O-])OP(=O)([O-])OC[C@H]3O[C@@H](N4C=NC5=C4N=CN=C5N)[C@H](OP(=O)([O-])[O-])[C@@H]3O)[C@@H](O)[C@H]2O)C=CC1
EC numbers: 1.1.1.186 (dTDP-galactose 6-dehydrogenase)

The same reaction in each source database:
- KEGG R07150 (dTDP-D-galactose:NADP+ 6-oxidoreductase): dTDP-galactose + 2 NADP+ + H2O <=> dTDP-D-galacturonate + 2 NADPH + 2 H+
- MetaCyc DTDP-GALACTOSE-6-DEHYDROGENASE-RXN: dTDP-alpha-D-galactose + H2O + 2 NADP+ = dTDP-D-galacturonate + 2 NADPH + 3 H+
- Rhea 12396: dTDP-D-galactose + 2 NADP(+) + H2O = dTDP-D-galacturonate + 2 NADPH + 3 H(+)
- ModelSEED rxn04948 (dTDP-D-galactose:NADP+ 6-oxidoreductase; R07150; dTDP-galactose 6-dehydrogenase; thymidine-diphosphate-galactose dehydrogenase): H2O + 2 NADP + dTDP-galactose = 2 NADPH + 3 H+ + dTDP-D-galacturonate
